Porphyromonas gingivalis in the initiation and progression of oral cancer, including pathogen-induced intracellular signalling pathways
The Role of Porphyromonas gingivalis in Oral Carcinogenesis and Progression by Remodelling the Tumour Microenvironment: A Narrative Review. Katarzyna Starska-Kowarska, et al. Cancers (Basel). 2025 Nov;17(21). PMC12607439, F2

The role of Porphyromonas gingivalis in the initiation and progression of oral cancer, including pathogen-induced intracellular signalling pathways. The colonization by P. gingivalis induces epithelial-to-mesenchymal transition (EMT) with its virulence factors, i.e., fimbiare (FimA) and Arg- and Lys-gingipains (HRgpA and RgpB). The invasiveness of P. gingivalis-infected OSCC cells was characterized by the higher production of matrix metalloproteinases MMP-1, -2, -7,-9, and -10, which was stimulated by the release of IL-6 and IL-8, ERK1/2, p38, and Hsp27. The oral cells exhibited higher levels of cytokines TGF-β1, TNF-α, and EGF, as well as reduced integrity of the cultured epithelial layer. In addition, the TLR2 and TLR4 receptors in OSCC also demonstrated altered expression and functionality. The cells infected with P. gingivalis underwent neoplastic transformation following an increase in the expression of p-GSK3β and the EMT-related transcription factors Slug, Snail, ZEB1, Twist, and vimentin. The activity of GSK3β led to increased PI3K/Akt pathway activation, and subsequent upregulation of transcription factors. These intracellular changes facilitate the loss of E-cadherin expression and nucleocytoplasmic accumulation of β-catenin. P. gingivalis infection affected the activity of signalling cascade ERK1/2-ETS1, p38/HSP27, and protease activated receptor PAR2 and transcription nuclear factor NF-κB

Possible Homo sapiens genes, matched automatically to the figure's text: TLR2, TLR4, TNF, ETS1, ZEB1, CCND1, CDH1, MMP9, CTNNB1, MMP1, MMP2
